Fnr regulon
Erwinia carotovora subsp. atroseptica SCRI1043, RegPrecise 3

Biological process: Energy metabolism; Anaerobic metabolism
Effector: Oxygen
Regulator family: CRP
Regulator locus tag: ECA2207
Regulog: Fnr - Enterobacteriales
Regulator type: Transcription factor
Regulation mode: activator (repressor)
Size: 132 genes in 51 operons
Method: comparative genomics reconstruction; positions are relative to the first gene's start codon

Regulated operons:
Operon cydA-cydB
  Site: TTGTTTTAGATCAA at -398 (score 5.1)
  cydA (ECA1365): Cytochrome d ubiquinol oxidase subunit I (EC 1.10.3.-)
  cydB (ECA1366): Cytochrome d ubiquinol oxidase subunit II (EC 1.10.3.-)
Operon cydA-cydB
  Site: GTTATATTTATCAA at -387 (score 3.8)
  cydA (ECA2998): Cytochrome d ubiquinol oxidase subunit I (EC 1.10.3.-)
  cydB (ECA2999): Cytochrome d ubiquinol oxidase subunit II (EC 1.10.3.-)
Operon upp-uraA2
  Site: TTGATCTGGATCAG at -169 (score 4.3)
  upp (ECA1255): Uracil phosphoribosyltransferase (EC 2.4.2.9)
  uraA2 (ECA1256): Uracil permease
Operon narX-narL
  Site: TTGATGCAAATCAA at -268 (score 4.9)
  narX (ECA2029): Nitrate/nitrite sensor protein NarX (EC 2.7.3.-)
  narL (ECA2028): Nitrate/nitrite response regulator protein NarL, LuxR family
Operon hcp-hcr
  Site: TTGCGCTAAATCAA at -114 (score 4.4)
  hcp (ECA2662): Hydroxylamine reductase (EC 1.7.-.-)
  hcr (ECA2663): NADH oxidoreductase hcr (EC 1.-.-.-)
Operon yhcC
  Site: TTGATCGCGGTCAT at -70 (score 3.7)
  yhcC (ECA0313): COG1242: Predicted Fe-S oxidoreductase
Operon ung
  Sites: TTGACTTAAATCAA at -228 (score 5.1); TTGTTTTATATCAA at -175 (score 5.1)
  ung (ECA3289): Uracil-DNA glycosylase (EC 3.2.2.27)
Operon focA-pflB
  Sites: ATGATTTTTATTAA at -228 (score 4); ATGATCCACATCAA at -75 (score 4.5)
  focA (ECA2596): Formate efflux transporter (TC 2.A.44 family)
  pflB (ECA2597): Pyruvate formate-lyase (EC 2.3.1.54)
Operon atpI-atpB-atpE-atpF-atpH-atpA-atpG-atpD-atpC
  Site: ATGATTGTTAGCAA at -191 (score 3.7)
  atpI (ECA4519): ATP synthase protein I
  atpB (ECA4518): ATP synthase A chain (EC 3.6.3.14)
  atpE (ECA4517): ATP synthase C chain (EC 3.6.3.14)
  atpF (ECA4516): ATP synthase B chain (EC 3.6.3.14)
  atpH (ECA4515): ATP synthase delta chain (EC 3.6.3.14)
  atpA (ECA4514): ATP synthase alpha chain (EC 3.6.3.14)
  atpG (ECA4513): ATP synthase gamma chain (EC 3.6.3.14)
  atpD (ECA4512): ATP synthase beta chain (EC 3.6.3.14)
  atpC (ECA4511): ATP synthase epsilon chain (EC 3.6.3.14)
Operon ompW
  Site: TTGATCTGGATCAA at -160 (score 4.8)
  ompW (ECA2303): outer membrane protein W; colicin S4 receptor; putative transporter
Operon hemA-prfA-prmC
  Site:  at -134 (score 4.8)
  hemA (ECA2189): Glutamyl-tRNA reductase (EC 1.2.1.70)
  prfA (ECA2190): Peptide chain release factor 1
  prmC (ECA2191): Protein-N(5)-glutamine methyltransferase PrmC, methylates polypeptide chain release factors RF1 and RF2
Operon purM-purN
  Site: CTGATCCAGATCAA at -198 (score 4.3)
  purM (ECA1254): Phosphoribosylformylglycinamidine cyclo-ligase (EC 6.3.3.1)
  purN (ECA1253): Phosphoribosylglycinamide formyltransferase (EC 2.1.2.2)
Operon ackA
  Site: ATGATGTTAATCAT at -91 (score 4.1)
  ackA (ECA3039): Acetate kinase (EC 2.7.2.1)
Operon glpT-glpQ
  Site: TTGATAAAGAGCAA at -249 (score 4.3)
  glpT (ECA4166): Glycerol-3-phosphate transporter
  glpQ (ECA4167): Glycerophosphoryl diester phosphodiesterase, periplasmic (EC 3.1.4.46)
Operon ycgM-citC-citD-citE-citF-citX-citG
  Site: TTGAGCCAAATAAA at -93 (score 3.8)
  ycgM (ECA2575): Fumarylacetoacetate hydrolase family protein
  citC (ECA2574): [Citrate [pro-3S]-lyase] ligase (EC 6.2.1.22)
  citD (ECA2573): Citrate lyase gamma chain, acyl carrier protein (EC 4.1.3.6)
  citE (ECA2572): Citrate lyase beta chain (EC 4.1.3.6)
  citF (ECA2571): Citrate lyase alpha chain (EC 4.1.3.6)
  citX (ECA2570): Apo-citrate lyase phosphoribosyl-dephospho-CoA transferase (EC 2.7.7.61)
  citG (ECA2569): 2-(5-triphosphoribosyl)-3-dephosphocoenzyme-A synthase (EC 2.7.8.25)
Operon adhE
  Sites: TCGATGTTGATCAC at -311 (score 3.6); TTGATCACAAAAAA at -305 (score 3.8)
  adhE (ECA2326): Alcohol dehydrogenase (EC 1.1.1.1); Acetaldehyde dehydrogenase (EC 1.2.1.10)
Operon nirB-nirD-cysG
  Site: TTGATATACATCAA at -71 (score 5.3)
  nirB (ECA4079): Nitrite reductase, large subunit (EC 1.7.1.4)
  nirD (ECA4080): Nitrite reductase, small subunit (EC 1.7.1.4)
  cysG (ECA4081): Siroheme synthase / Precorrin-2 oxidase (EC 1.3.1.76) / Sirohydrochlorin ferrochelatase (EC 4.99.1.4) / Uroporphyrinogen-III methyltransferase (EC 2.1.1.107)
Operon pfkA
  Site: CTGACCTGAATCAA at -140 (score 4)
  pfkA (ECA4307): 6-phosphofructokinase (EC 2.7.1.11)
Operon malP-malQ
  Site: TTGATTACCATGAA at -251 (score 4)
  malP (ECA4136): Maltodextrin phosphorylase (EC 2.4.1.1)
  malQ (ECA4135): 4-alpha-glucanotransferase (amylomaltase) (EC 2.4.1.25)
Operon moeA-moeB
  Site: ATGATGTAAAGCAG at -383 (score 3.7)
  moeA (ECA2836): Molybdopterin biosynthesis protein MoeA
  moeB (ECA2837): Molybdopterin biosynthesis protein MoeB
Operon glpA-glpB-glpC
  Site: TTGCTCTTTATCAA at -84 (score 4.5)
  glpA (ECA4165): Anaerobic glycerol-3-phosphate dehydrogenase subunit A (EC 1.1.5.3)
  glpB (ECA4164): Anaerobic glycerol-3-phosphate dehydrogenase subunit B (EC 1.1.5.3)
  glpC (ECA4163): Anaerobic glycerol-3-phosphate dehydrogenase subunit C (EC 1.1.5.3)
Operon nrfA-nrfB-nrfC-nrfD-nrfE-nrfF-nrfG
  Site: TTGATCAAAAACAA at -135 (score 4.8)
  nrfA (ECA1875): Nitrite reductase, cytochrome c(552)
  nrfB (ECA1876): Cytochrome c-type protein NrfB precursor
  nrfC (ECA1877): Nitrite reductase, Fe-S center subunit
  nrfD (ECA1878): Nitrite reductase, NrfD component
  nrfE (ECA1879): Nitrite reductase, cytochrome c-type heme lyase subunit nrfE
  nrfF (ECA1880): Nitrite reductase, cytochrome c-type heme lyase subunit nrfF
  nrfG (ECA1881): Nitrite reductase, cytochrome c-type heme lyase subunit nrfG
Operon ybhK
  Site: ATGAGCTTACTCAA at -117 (score 3.7)
  ybhK (ECA2818): Predicted transferase, NAD(P)-binding
Operon glgB-glgX-glgC-glgA-glgP
  Site: TTTATTTAATTCAA at -38 (score 4.2)
  glgB (ECA4151): 1,4-alpha-glucan (glycogen) branching enzyme, GH-13-type (EC 2.4.1.18)
  glgX (ECA4150): Glycogen debranching enzyme (EC 3.2.1.-)
  glgC (ECA4149): Glucose-1-phosphate adenylyltransferase (EC 2.7.7.27)
  glgA (ECA4148): Glycogen synthase, ADP-glucose transglucosylase (EC 2.4.1.21)
  glgP (ECA4147): Glycogen phosphorylase (EC 2.4.1.1)
Operon narG-narH-narJ-narI
  Site: TTGATCGTTATCAA at -141 (score 4.7)
  narG (ECA2031): Respiratory nitrate reductase alpha chain (EC 1.7.99.4)
  narH (ECA2032): Respiratory nitrate reductase beta chain (EC 1.7.99.4)
  narJ (ECA2033): Respiratory nitrate reductase delta chain (EC 1.7.99.4)
  narI (ECA2034): Respiratory nitrate reductase gamma chain (EC 1.7.99.4)
Operon dcuB
  Sites: TTTATTTTCATGAA at -279 (score 3.7); TAGATTTAGATCAA at -243 (score 4.5)
  dcuB (ECA1533): C4-dicarboxylate transporter DcuB
Operon fdnG-fdnH-fdnI
  Site: TTGATTTTGCGCAA at -81 (score 3.9)
  fdnG (ECA1408): Formate dehydrogenase N alpha subunit (EC 1.2.1.2) @ selenocysteine-containing
  fdnH (ECA1407): Formate dehydrogenase O beta subunit (EC 1.2.1.2)
  fdnI (ECA1406): Formate dehydrogenase N gamma subunit (EC 1.2.1.2)
Operon acnA
  Site: ATGAGCTTACTCAA at -98 (score 3.7)
  acnA (ECA1941): Aconitate hydratase (EC 4.2.1.3); 2-methylisocitrate dehydratase (EC 4.2.1.99)
Operon uxaC-uxaB-uxaA
  Site: TTGAGTGATATCAC at -225 (score 3.9)
  uxaC (ECA0645): Uronate isomerase (EC 5.3.1.12)
  uxaB (ECA0646): Altronate oxidoreductase (EC 1.1.1.58)
  uxaA (ECA0647): Altronate hydrolase (EC 4.2.1.7)
Operon ysgA
  Site: GTGACTTAAATCAC at -155 (score 3.8)
  ysgA (ECA0184): Predcited carboxymethylenebutenolidase (EC 3.1.1.45)
Operon pstS-pstC-pstA-pstB-phoU
  Site: CTGATTGATAACGA at -52 (score 3.6)
  pstS (ECA4477): Phosphate ABC transporter, periplasmic phosphate-binding protein PstS (TC 3.A.1.7.1)
  pstC (ECA4476): Phosphate transport system permease protein PstC (TC 3.A.1.7.1)
  pstA (ECA4475): Phosphate transport system permease protein PstA (TC 3.A.1.7.1)
  pstB (ECA4474): Phosphate transport ATP-binding protein PstB (TC 3.A.1.7.1)
  phoU (ECA4473): Phosphate transport system regulatory protein PhoU
Operon pitA
  Site: TTGATTTATATTGA at -140 (score 4)
  pitA (ECA0048): Phosphate transporter, low-affinity
Operon icdA
  Site: GTGATTTTTAACAG at -158 (score 3.7)
  icdA (ECA2439): Isocitrate dehydrogenase (EC 1.1.1.42)
Operon gltA
  Site: TTTATCTAAATCAA at -185 (score 4.8)
  gltA (ECA4121): Citrate synthase (EC 2.3.3.1)
Operon pdhR-aceE-aceF-lpdA
  Site: GTGATTTAGCTCAA at -116 (score 4.2)
  pdhR (ECA3790): Pyruvate dehydrogenase complex transcriptional regulator PdhR, GntR family
  aceE (ECA3789): Pyruvate dehydrogenase E1 component (EC 1.2.4.1)
  aceF (ECA3788): Dihydrolipoamide acetyltransferase component of pyruvate dehydrogenase complex (EC 2.3.1.12)
  lpdA (ECA3787): Dihydrolipoamide dehydrogenase of pyruvate dehydrogenase complex (EC 1.8.1.4)
Operon nrdD-nrdG
  Site: TTGCTCTACATCAA at -182 (score 4.8)
  nrdD (ECA0375): Ribonucleotide reductase of class III (anaerobic), large subunit (EC 1.17.4.2)
  nrdG (ECA0374): Ribonucleotide reductase of class III (anaerobic), activating protein (EC 1.97.1.4)
Operon ndh
  Site: TTGATATATATCAA at -149 (score 5.4)
  ndh (ECA1815): NADH dehydrogenase (EC 1.6.99.3)
Operon ssuA-ssuD-ssuC-ssuB
  Site: TTGAGATTTAAAAA at -102 (score 3.6)
  ssuA (ECA4410): Sulfonate ABC transporter, periplasmic sulfonate-binding protein ssuA / Alkanesulfonates-binding protein
  ssuD (ECA4411): Alkanesulfonate monooxygenase (EC 1.14.14.5)
  ssuC (ECA4412): Alkanesulfonates transport system permease protein
  ssuB (ECA4413): Alkanesulfonates ABC transporter ATP-binding protein / Sulfonate ABC transporter, ATP-binding subunit SsuB
Operon hyfR
  Site: TTGTGTCAGATCAA at -98 (score 4.1)
  hyfR (ECA1236): Formate hydrogenlyase transcriptional activator
Operon ccmA-ccmB-ccmC-ccmD-ccmE-ccmF-ccmG-ccmH1-ccmH2
  Site: TTGATCTCAATAAA at -106 (score 4.4)
  ccmA (ECA1882): ABC transporter involved in cytochrome c biogenesis, ATPase component CcmA
  ccmB (ECA1883): ABC transporter involved in cytochrome c biogenesis, CcmB subunit
  ccmC (ECA1884): Cytochrome c-type biogenesis protein CcmC, putative heme lyase for CcmE
  ccmD (ECA1885): Cytochrome c-type biogenesis protein CcmD, interacts with CcmCE
  ccmE (ECA1886): Cytochrome c-type biogenesis protein CcmE, heme chaperone
  ccmF (ECA1887): Cytochrome c heme lyase subunit CcmF
  ccmG (ECA1888): Cytochrome c-type biogenesis protein CcmG/DsbE, thiol:disulfide oxidoreductase
  ccmH1 (ECA1889): Cytochrome c heme lyase subunit CcmL / Cytochrome c heme lyase subunit CcmH
  ccmH2 (ECA1890): Cytochrome c heme lyase subunit CcmL / Cytochrome c heme lyase subunit CcmH
Operon moaA-moaB-moaC-moaD-moaE
  Site: ATGACCTGAGACAA at -321 (score 3.5)
  moaA (ECA2817): Molybdenum cofactor biosynthesis protein MoaA
  moaB (ECA2816): Molybdenum cofactor biosynthesis protein MoaB
  moaC (ECA2815): Molybdenum cofactor biosynthesis protein MoaC
  moaD (ECA2814): Molybdenum cofactor biosynthesis protein MoaD
  moaE (ECA2813): Molybdenum cofactor biosynthesis protein MoaE
Operon aspA-dcuA
  Site: TTGTTCTAAAATAA at -288 (score 4)
  aspA (ECA0621): Aspartate ammonia-lyase (EC 4.3.1.1)
  dcuA (ECA0620): C4-dicarboxylate transporter DcuA
Operon ubiC-ubiA
  Site: GTGACTAGGGTCAA at -230 (score 3.3)
  ubiC (ECA0626): Chorismate--pyruvate lyase (EC 4.1.3.40)
  ubiA (ECA0627): 4-hydroxybenzoate polyprenyltransferase (EC 2.5.1.-)
Operon gdhA
  Site: TTGTTATATAACAA at -232 (score 4.7)
  gdhA (ECA0051): NADP-specific glutamate dehydrogenase (EC 1.4.1.4)
Operon sodA
  Site: ATGAAGTAAAGCAA at -143 (score 3.5)
  sodA (ECA0092): Manganese superoxide dismutase (EC 1.15.1.1)
Operon arcA
  Site: TTGATATATGTCAA at -339 (score 5.1)
  arcA (ECA3893): Aerobic respiration control protein arcA
Operon hyfA-hyfB-hycD-hyfD-hyfE-hyfF-hyfG-hyfH-hyfI-hyfJ
  Site: TTGAATTAAAGAAA at -91 (score 3.5)
  hyfA (ECA1247): Hydrogenase-4 component A (EC 1.-.-.-)
  hyfB (ECA1246): Hydrogenase-4 component B (EC 1.-.-.-) / Formate hydrogenlyase subunit 3
  hycD (ECA1245): Hydrogenase-4 component C (EC 1.-.-.-)
  hyfD (ECA1244): Hydrogenase-4 component D (EC 1.-.-.-)
  hyfE (ECA1243): Hydrogenase-4 component E (EC 1.-.-.-)
  hyfF (ECA1242): Hydrogenase-4 component F (EC 1.-.-.-)
  hyfG (ECA1241): Hydrogenase-4 component G (EC 1.-.-.-)
  hyfH (ECA1240): Hydrogenase-4 component H (EC 1.-.-.-)
  hyfI (ECA1239): Hydrogenase-4 component I (EC 1.-.-.-)
  hyfJ (ECA1238): Hydrogenase-4 component J (EC 1.-.-.-)
Operon fnr
  Site: TTGACCAATATCAA at -34 (score 4.6)
  fnr (ECA2207): Fumarate and nitrate reduction regulatory protein
Operon yfiD
  Sites: TTGATATAAAACAA at -248 (score 5.2); TTGATTTAAGTCAA at -195 (score 5.2); TTTAACTACGTCAA at -55 (score 3.7)
  yfiD (ECA3288): Stress-induced alternate pyruvate formate-lyase subunit
Operon narK
  Site: TTGATTTGCATCAA at -82 (score 5)
  narK (ECA2030): Nitrate/nitrite antiporter
Operon gnd
  Site: TTGAGTGGTAACAT at -228 (score 3.3)
  gnd (ECA1444): 6-phosphogluconate dehydrogenase, decarboxylating (EC 1.1.1.44)
